Carcinoma in situ of endometrium
Organism: Homo sapiens
Source: DisGeNet, disease

Members (18):
- ATR, AXIN1, CTNNB1, CUX1, EGFR, FBXW7, FGFR2, MAX, MLH1, MSH2, MSH6, PIK3R2, PMS1, PMS2, POLE, PTEN, RAD21, SPOP